Possible Homo sapiens genes, matched automatically to the figure's text: CAB39, WDTC1, KCNJ2, KCNJ12

Caption: Model of WNK-SPAK/OSR1 [with no lysine (K) kinase-Ste20-related proline/alanine-rich kinase/oxidative stress response 1] signaling in the Drosophila renal tubule. Flies have four renal tubules, an anterior pair and a posterior pair, that lie in the abdominal cavity bathed in hemolymph. Urine generation by the tubule main segments occurs by the transepithelial secretion of cations through principal cells and chloride through stellate cells. The apically located vacuolar H+-ATPase drives fluid secretion by generating a lumen-positive transepithelial potential that allows exchange of protons for cations (primarily potassium in the Drosophila tubule). Chloride secretion is also driven by the lumen-positive charge (, , ). In the principal cell, the sodium-potassium-2-chloride (NKCC) encoded by Ncc69, and inwardly-rectifying potassium channels encoded by Irk1 and Irk2, are required for normal transepithelial ion flux. Sodium entering through the NKCC is recycled by the basolateral Na+/K+-ATPase (, ). Chloride may be recycled as well, as there is an outwardly-directed basolateral chloride conductance, whose molecular identity is unknown (). Drosophila WNK and Fray (the fly SPAK/OSR1 homolog) are positive regulators of transepithelial ion flux through the NKCC (). Hypotonic bathing medium, which stimulates transepithelial ion flux in a WNK-, Fray-, and NKCC-dependent manner (), results in a decrease in principal cell intracellular chloride concentration over ten to sixty minutes, and an increase in tubule Drosophila melanogaster (Dm)WNK activity at thirty to sixty minutes. Drosophila Mo25 is also required for stimulation of transepithelial ion flux by hypotonic bathing medium. The overexpression of Mo25 with a chloride-insensitive WNK mutant in adult tubules is sufficient to increase transepithelial ion flux in isotonic conditions, indicating a cooperative role for chloride and Mo25 in regulation of WNK pathway activation (). Reprinted with permission from the Journal of the American Society of Nephrology.
Paper: WNK-SPAK/OSR1 signaling: lessons learned from an insect renal epithelium. Aylin R. Rodan. Am J Physiol Renal Physiol. 2018 Oct 1;315(4):F903-F907. PMC6230732, Fig. 1
Pathway figure: Model of WNK-SPAK/OSR1 [with no lysine (K) kinase-Ste20-related proline/alanine-rich kinase/oxidative stress response 1] signaling in the Drosophila renal tubule
